Cervical cancer
KEGG disease H00030
Category: Cancer

Cervical cancer is the second largest cause of cancer-related death in women worldwide, and it occurs following persistent infection, sometimes for decades, with a specific subset of human papillomavirus (HPV) types, particularly types 16, 18, 33 and 42. Experimental studies show that the E6 and E7 genes of these high risk HPVs are oncogenes that deregulate key cell cycle controls. The E6 and E7 oncoproteins bind respectively to the p53 and Retinoblastoma (Rb) tumor suppressor proteins, which are involved in the regulation of growth control. The abnormalities in other cellular genes found in cervical cancer, including mutations in ras family of genes, and amplification in EGFR and ERBB2, may also play an important role in carcinogenesis and the aggressiveness of cervical tumors, although to date the role of most of these genetic abnormalities does not appear to be as important as the role of HPV.

[Genes]
- K-ras (mutation) (KRAS proto-oncogene, GTPase)
- H-ras (mutation) (HRas proto-oncogene, GTPase)
- EGFR (amplification) (epidermal growth factor receptor)
- ERBB2 (amplification) (erb-b2 receptor tyrosine kinase 2)
- p21 (overexpression) (cyclin dependent kinase inhibitor 1A)
- CDK4 (overexpression) (cyclin dependent kinase 4)
- Bcl-2 (overexpression) (BCL2 apoptosis regulator)
- FGFR3 (fibroblast growth factor receptor 3)

[Pathogens]
- Human papillomavirus type 16
- Human papillomavirus type 18

[Networks]
- Human papillomavirus (HPV) (nt06166)
- NOTCH signaling (nt06511)
- TNF signaling (nt06516)
- TLR signaling (nt06517)
- mTOR signaling (nt06522)
- Apoptosis (nt06524)

[Drugs]
- Recombinant adsorbed quadrivalent human papillomavirus virus-like particle vaccine
- Human papillomavirus 9-valent vaccine, recombinant
- Topotecan hydrochloride
- Pembrolizumab (PD-L1 expressed)
- Pembrolizumab and berahyaluronidase alfa (express PD-L1)
- Bevacizumab
- Tisotumab vedotin

[Classification]
- Human diseases in ICD-11 classification > 02 Neoplasms > Malignant neoplasms, except primary neoplasms of lymphoid, haematopoietic, central nervous system or related tissues > Malignant neoplasms, stated or presumed to be primary, of specified sites, except of lymphoid, haematopoietic, central nervous system or related tissues > Malignant neoplasms of female genital organs > 2C77  Malignant neoplasms of cervix uteri
- Pathway-based classification of diseases > Signal transduction > nt06511  NOTCH signaling
- Pathway-based classification of diseases > Signal transduction > nt06516  TNF signaling
- Pathway-based classification of diseases > Signal transduction > nt06522  mTOR signaling
- Pathway-based classification of diseases > Cellular processes > nt06524  Apoptosis
- Pathway-based classification of diseases > Immune system > nt06517  TLR signaling
- Cancer-associated carbohydrates [br08441.html]

[Cross-references]
- ICD-11: 2C77
- MeSH: D002583
- OMIM: 603956

[References]
- Wolf JK and Ramirez PT. The molecular biology of cervical cancer. Cancer Invest 19:621-9 (2001) doi:10.1081/CNV-100104290
- Lazo PA. The molecular genetics of cervical carcinoma. Br J Cancer 80:2008-18 (1999) doi:10.1038/sj.bjc.6690635
- Patel P et al. Azathioprine induced hodgkin lymphoma: a case report and review of literature. Am J Clin Oncol 28:427-8 (2005) doi:10.1097/01.coc.0000168670.28659.8d
- Schrager S and Potter BE. Diethylstilbestrol exposure. Am Fam Physician 69:2395-400 (2004)
- Troisi R et al. Cancer risk in women prenatally exposed to diethylstilbestrol. Int J Cancer 121:356-60 (2007) doi:10.1002/ijc.22631
- Severson J et al. Human papillomavirus infections: epidemiology, pathogenesis, and therapy. J Cutan Med Surg 5:43-60 (2001) doi:10.1177/120347540100500110
- Wogan GN et al. Environmental and chemical carcinogenesis. Semin Cancer Biol 14:473-86 (2004) doi:10.1016/j.semcancer.2004.06.010
- Sasco AJ et al. Tobacco smoking and cancer: a brief review of recent epidemiological evidence. Lung Cancer 45 Suppl 2:S3-9 (2004) doi:10.1016/j.lungcan.2004.07.998
- Baldwin P et al. Translational approaches to improving cervical screening. Nat Rev Cancer 3:217-26 (2003) doi:10.1038/nrc1010
- Garland SM. Can we really beat cervical cancer? Med J Aust 178:647-9 (2003) doi:10.5694/j.1326-5377.2003.tb05396.x
- Gadducci A et al. Serum tumor markers in the management of ovarian, endometrial and cervical cancer. Biomed Pharmacother 58:24-38 (2004) doi:10.1016/j.biopha.2003.11.003
- Cappellen D et al. Frequent activating mutations of FGFR3 in human bladder and cervix carcinomas. Nat Genet 23:18-20 (1999) doi:10.1038/12615
